MNXR100194: GlcNAc N-deacetylase / N-sulfotransferase

Reaction: 4 adenosine 3',5'-bisphosphate + Heparan sulfate, precursor 10 + 4 acetate = 4 3'-phosphoadenylyl sulfate + Heparan sulfate, precursor 9 + 4 H2O
Not balanced or not checked.
Compounds:
- adenosine 3',5'-bisphosphate (MNXM1103458; chebi:58343), C10H11N5O10P2, charge -4, SMILES NC1=NC=NC2=C1N=CN2[C@@H]1O[C@H](COP(=O)([O-])[O-])[C@@H](OP(=O)([O-])[O-])[C@H]1O
- Heparan sulfate, precursor 10 (MNXM11780; biggM:hs_pre10)
- acetate (MNXM26; chebi:30089), C2H3O2, charge -1, SMILES CC(=O)[O-]
- 3'-phosphoadenylyl sulfate (MNXM1104555; chebi:58339), C10H11N5O13P2S, charge -4, SMILES NC1=NC=NC2=C1N=CN2[C@@H]1O[C@H](COP(=O)([O-])OS(=O)(=O)[O-])[C@@H](OP(=O)([O-])[O-])[C@H]1O
- Heparan sulfate, precursor 9 (MNXM11793; biggM:hs_pre9)
- H2O (WATER; mnx:WATER), H2O, charge 0, SMILES [H]O[H]

The same reaction in each source database:
- BiGG GLCNACDASg (GlcNAc N-deacetylase / N-sulfotransferase): 4 H+ + 4 Acetate + Heparan sulfate, precursor 10 + 4 Adenosine 3',5'-bisphosphate = 4 H2O H2O + Heparan sulfate, precursor 9 + 4 3'-Phosphoadenylyl sulfate
